Possible Drosophila melanogaster genes, matched automatically to the figure's text: piwi, Me, an

Caption: Known gene regulation mechanisms mediated by the PIWI–piRNA pathway. PIWI proteins and piRNAs regulate the expression of genes and transposon at both transcriptional and post-transcriptional levels. (1) Sense and antisense piRNA precursor transcripts are produced in the nucleus. (2) Antisense piRNA precursor transcripts are transported to the cytoplasm and processed by the primary biogenesis pathway to generate mature sense piRNAs that associate with PIWI proteins. (3) The PIWI–antisense piRNA complexes mediate cleavage of sense piRNA precursors and transposon (and protein-coding) transcripts, which silences transposon and gene expression at the post-transcriptional level. The resulting sense transcripts are taken up by PIWI proteins responsible for sense piRNA binding. The PIWI–sense piRNA complexes then cleave antisense piRNA precursor transcripts to amplify the piRNA biogenesis cycle [,]. (4) The PIWI–piRNA complexes are involved in translational regulations by interacting with polysomes, mRNA cap-binding complex (CBC, in mice) [,,], and mRNA deadenylase (DeA, in Drosophila) []. In addition, the PIWI–piRNA complexes are associated with P-body components [,,,] and piRNAs are mapped to the 3′UTR of mRNAs [,]. (5) The PIWI–piRNA complexes can enter the nucleus and regulate gene transcription through epigenetic mechanisms including heterochromatin formation [,,–] and DNA methylation [,] in the promoter region of target genes. 3′UTR, 3′ untranslated region; CBC, cap-binding complex; DeA, deadenylase; DNMT, DNA methyltransferase; HMT, histone methyltransferase; HP1, heterochromatin protein 1; Me, methylation.
Paper: PIWI proteins and their interactors in piRNA biogenesis, germline development and gene expression. Hsueh-Yen Ku, et al. Natl Sci Rev. 2014 Jun;1(2):205-218. PMC4265212, F2
Pathway figure: Known gene regulation mechanisms mediated by the PIWI–piRNA pathway
